# Cytoplasmic exosome complex, Dis3l-Exosc10 variant
Organism: Mus musculus
Complex Portal accession: CPX-601
Also called: Nuclear exosome complex, Dis3l-Rrp6 variant
Assembly: Heteroundecamer

3-prime to 5-prime exoribonuclease complex that is involved in RNA maturation and degradation which include the removal of unstable and aberrant transcripts and may also regulate the levels of specific transcripts in response to environmental factors. Restricted to processing linear and circular single-stranded RNAs only. RNAs with complex secondary structures, particularly at the 3-prime end of the molecule, may have to be unwound or pre-processed by co-factors prior to entering the complex. Although some RNAs may be targeted directly to the catalytic subunits, the majority of substrates enter the barrel-like structure of the exosome through a pore at the centre of the cap and are threaded through the central channel in a 3-prime to 5-prime orientation. The exoribonuclease activity of the catalytic subunits facilitates the degradation process. A number of different exosome variants exist in the cell that are distinguished by the inclusion of their respective catalytic subunit(s): the main cytoplasmic exosome with DIS3L (CPX-596) or DIS3L and EXOSC10 (this complex), the main nuclear exosome with DIS3 and EXOSC10 (CPX-594), the nucleolar exosome with EXOSC10 (CPX-595) and a rare variant found in both, the nucleus and cytosol, (CPX-598). The cytoplasmic RNA exosome is involved in general mRNA turnover (esp of Polymerase III transcripts) and specifically degrades inherently unstable mRNAs containing AU-rich elements (AREs) within their 3-prime untranslated regions and cytoplasmic rRNAs that have undergone polyadenylation. Degrades mRNAs subject to RNA interference and is involved in the following mRNA decay pathways: mRNAs with premature termination codons (PTCs; the nonsense mediated decay (NMD) pathway), ones lacking termination codons altogether (the non-stop decay (NSD) pathway) and ones where ribosomes stall (the no-go decay (NGD) pathway). Seems to be involved in degradation of histone mRNA. This cytoplasmic exosome variant is rare compared to the variant lacking the Exosc10 catalytic subunit (CPX-596).

Properties: The RNA exosome contains a catalytically inactive but evolutionarily conserved core complex of 9 subunits (Exo-9). This barrel-shaped Exo-9 is formed by a hexameric ring of RNase PH domain-containing subunits Exosc4 (RRP41) - Exosc9 (Rrp45), Exosc5 (Rrp46) - Exosc8 (Rrp43) and Exosc6 (Mtr3) - Exosc7 (Rrp42), and a peripheral cap consisting of S1 domain-containing components Exosc1 (Csl4), Exosc2 (Rrp4) and Exosc3 (Rrp40) located on the top of the ring structure. Exo-9 has no exoribonuclease activity although an active site created in the binding surface of Exosc4-Exosc9 may provide very low phosphorolytic activity. Exo-9 facilitates the binding and presentation of RNA for ribonucleolysis and serves as a scaffold for the association with the catalytic subunits. Full exoribonuclease activity is only achieved when Dis3l and Exosc10 (Rrp6) bind to the base of Exo-9 and to its cap-side, respectively.

Gene Ontology: 3'-5'-exoribonuclease activity (GO:0000175); RNA processing (GO:0006396); RNA binding (GO:0003723); cytoplasmic exosome (RNase complex) (GO:0000177); RNA catabolic process (GO:0006401); cytosol (GO:0005829)

Components:
- magnesium(2+) (CHEBI:18420), 4 copies
- Exosc10 (Exosome complex component 10, UniProt P56960), 1 copy
- Exosc3 (Exosome complex component RRP40, UniProt Q7TQK4), 1 copy
- Exosc6 (Exosome complex component MTR3, UniProt Q8BTW3), 1 copy
- Dis3l (DIS3-like exonuclease 1, UniProt Q8C0S1), 1 copy
- Exosc2 (Exosome complex component RRP4, UniProt Q8VBV3), 1 copy
- Exosc4 (Exosome complex component RRP41, UniProt Q921I9), 1 copy
- Exosc5 (Exosome complex component RRP46, UniProt Q9CRA8), 1 copy
- Exosc7 (Exosome complex exonuclease RRP42, UniProt Q9D0M0), 1 copy
- Exosc8 (Exosome complex component RRP43, UniProt Q9D753), 1 copy
- Exosc1 (Exosome complex component CSL4, UniProt Q9DAA6), 1 copy
- Exosc9 (Exosome complex component RRP45, UniProt Q9JHI7), 1 copy

Evidence: biological system reconstruction evidence based on inference from background scientific knowledge used in manual assertion (ECO:0005547)
References: PMID 23439679, PMID 20531386, PMID 17174896, PMID 26726035, PMID 23352926, PMID 24525139, PMID 23910895